neferine
Mus musculus, Comparative Toxicogenomics Database, MeSH C057222

Effects on cell and tissue processes:
- [Atrazine affects alkaloid metabolic process] which results in increased abundance of neferine, in Liver (PMID 33485040)
